Ortholog: manganese efflux pump family protein
KEGG ortholog K23242
Symbol: mntP

## Functional classification
- KEGG Orthology (KO) > Brite Hierarchies > Protein families: signaling and cellular processes > Transporters
- Transporters > Other transporters > Electrochemical potential-driven transporters

## Genes in model organisms
- Escherichia coli K-12 MG1655: mntP
- Bacillus subtilis subsp. subtilis 168: ywlD
- Pseudomonas aeruginosa PAO1: PA2910

## Cross-references
- COG: COG1971
- TC: 2.A.107

## References
- Waters LS et al. The Escherichia coli MntR miniregulon includes genes encoding a small protein and an efflux pump required for manganese homeostasis. J Bacteriol 193:5887-97 (2011) PMID:21908668
